Pfkp (MGI:MGI:1891833)
Organism: Mus musculus
Type: Gene Ontology causal activity model

Annotated activities:
- Pfkp has 6-phosphofructokinase activity [sequence similarity: PMID 10814514]
- Pfkp acts causally upstream of or within cellular response to leukemia inhibitory factor [expression pattern: PMID 20439489]
- Pfkp acts causally upstream of or within glycolytic process [sequence similarity: PMID 10814514]
- Pfkp has protein-containing complex binding [sequence orthology: PMID 23209302]
Other statements:
- Pfkp (located in cytosol) [direct assay: PMID 2521854]
- Pfkp (part of 6-phosphofructokinase complex) [sequence similarity: PMID 10814514]